Reaction: diphosphate + CO2 + 2-demethylmenaquinol-8 = all-trans-octaprenyl diphosphate + H(+) + 1,4-dihydroxy-2-naphthoate
Mass and charge balanced.
Compounds:
- diphosphate (MNXM11; chebi:33019), HO7P2, charge -3, SMILES [H]OP(=O)([O-])OP(=O)([O-])[O-]
- CO2 (MNXM13; chebi:16526), CO2, charge 0, SMILES O=C=O
- 2-demethylmenaquinol-8 (MNXM558; chebi:61873), C50H72O2, charge 0, SMILES CC(C)=CCC/C(C)=C/CC/C(C)=C/CC/C(C)=C/CC/C(C)=C/CC/C(C)=C/CC/C(C)=C/CC/C(C)=C/CC1=CC(O)=C2C=CC=CC2=C1O
- all-trans-octaprenyl diphosphate (MNXM1372305; chebi:57711), C40H65O7P2, charge -3, SMILES CC(C)=CCC/C(C)=C/CC/C(C)=C/CC/C(C)=C/CC/C(C)=C/CC/C(C)=C/CC/C(C)=C/CC/C(C)=C/COP(=O)([O-])OP(=O)([O-])[O-]
- H(+) (MNXM1; mnx:PROTON), H, charge 1, SMILES [H+]
- 1,4-dihydroxy-2-naphthoate (MNXM552; chebi:11173), C11H7O4, charge -1, SMILES O=C([O-])C1=C(O)C2=C(C=CC=C2)C(O)=C1

The same reaction in each source database:
- MetaCyc: all-trans-octaprenyl diphosphate + 1,4-dihydroxy-2-naphthoate + H+ => demethylmenaquinol-8 + diphosphate + CO2
- Rhea: all-trans-octaprenyl diphosphate + 1,4-dihydroxy-2-naphthoate + H(+) = 2-demethylmenaquinol-8 + CO2 + diphosphate
- ModelSEED: 1-4-Dihydroxy-2-naphthoate + Farnesylfarnesylgeraniol = CO2 + PPi + 2-Demethylmenaquinol 8

Names: 1,4-dihydroxy-2-naphthoate octaprenyltransferase; DHNAOT4; DMK-RXN.p; 1,4-dihydroxy-2-naphthoate polyprenyltransferase
EC numbers: 2.5.1.74 (1,4-dihydroxy-2-naphthoate polyprenyltransferase)
Source identifiers: MetaCyc DMK-RXN, Rhea 30099, ModelSEED rxn08333, ModelSEED rxn19630
MetaNetX MNXR198928
